MNXR153583: reduced-riboflavin:NAD+ oxidoreductase

Reaction: NADH (MNXM10) + 2 H(+) (MNXM1) + riboflavin (MNXM270) = reduced riboflavin (MNXM727499) + NAD(+) (MNXM8)
Mass and charge balanced.
EC numbers: 1.5.1.36 (flavin reductase (NADH)); 1.5.1.41 (riboflavin reductase [NAD(P)H])

The same reaction in each source database:
- KEGG R09750 (reduced-riboflavin:NAD+ oxidoreductase): Reduced riboflavin + NAD+ <=> Riboflavin + NADH + H+
- Rhea 31455: reduced riboflavin + NAD(+) = riboflavin + NADH + 2 H(+)
